Left side:
- 5-bromoindole: CHEBI:232364; formula C8H6BrN, charge 0; SMILES Brc1ccc2[nH]ccc2c1
- bromide: CHEBI:15858; formula Br, charge -1; SMILES [Br-]
- FADH2 [FADH2(2−)]: CHEBI:58307; formula C27H33N9O15P2, charge -2; SMILES Cc1cc2c(cc1C)N(C[C@H](O)[C@H](O)[C@H](O)COP(=O)([O-])OP(=O)([O-])OC[C@H]1O[C@@H](n3cnc4c(N)ncnc43)[C@H](O)[C@@H]1O)c1[nH]c(=O)[nH]c(=O)c1N2
- O2 [dioxygen]: CHEBI:15379; formula O2, charge 0; SMILES O=O
Right side:
- 3,5-dibromoindole: CHEBI:232365; formula C8H5Br2N, charge 0; SMILES Brc1ccc2[nH]cc(Br)c2c1
- FAD [FAD(3−)]: CHEBI:57692; formula C27H30N9O15P2, charge -3; SMILES Cc1cc2nc3c(=O)[n-]c(=O)nc-3n(C[C@H](O)[C@H](O)[C@H](O)COP(=O)([O-])OP(=O)([O-])OC[C@H]3O[C@@H](n4cnc5c(N)ncnc54)[C@H](O)[C@@H]3O)c2cc1C
- 2 x H2O [water]: CHEBI:15377; formula H2O, charge 0; SMILES O
Reaction SMILES (left to right): BrC1=CC2=C(C=C1)NC=C2.[Br-].CC1=CC2=C(C=C1C)N(C[C@H](O)[C@H](O)[C@H](O)COP(=O)([O-])OP(=O)([O-])OC[C@H]1O[C@@H](N3C=NC4=C3N=CN=C4N)[C@H](O)[C@@H]1O)C1=C(N2)C(=O)NC(=O)N1.O=O>>BrC1=CC2=C(C=C1)NC=C2Br.CC1=CC2=C(C=C1C)N(C[C@H](O)[C@H](O)[C@H](O)COP(=O)([O-])OP(=O)([O-])OC[C@H]1O[C@@H](N3C=NC4=C3N=CN=C4N)[C@H](O)[C@@H]1O)C1=NC(=O)[N-]C(=O)C1=N2.[H]O[H].[H]O[H]
Status: approved, chemically balanced.

Enzymes curated in Swiss-Prot (1 proteins, 1 organisms):
- Aetokthonos hydrillicola (strain Thurmond2011): aetA, 5-bromoindole 2,3-dibrominase (A0AAP5I1G4; physiological direction left-to-right; experimental; PMID:35142504)

Literature: PMID:35142504

These participants make up RHEA:82527: 5-bromoindole + bromide + FADH2 + O2 = 3,5-dibromoindole + FAD + 2 H2O
